Citric Acid Cycle in Escherichia coli str. K-12 substr. W3110
Subsystem of iEC1372_W3110, a genome-scale metabolic model of Escherichia coli str. K-12 substr. W3110. It holds 14 reactions and 22 genes.
The model file names no subsystems; reactions are grouped by the subsystem or pathway that their identifiers have in BiGG, VMH, KEGG or MetaCyc, so a group may be only a fragment of its pathway.

- Fumarate + H2O <-> L-Malate in the cytosol. Fumarase (EC 4.2.1.2), encoded by Y7U_RS08450 or Y7U_RS21440 or fumC [Y7U_RS08445]. Rhea 12463, 12461; KEGG R01082; MetaNetX MNXR99705.
- L-Malate + O2 <-> Hydrogen peroxide + Oxaloacetate in the cytosol. Malate oxidase (EC 1.1.5.4), no gene assigned. Rhea 10513, 10512; KEGG R00360; MetaNetX MNXR101715.
- Acetyl-CoA + H2O + Oxaloacetate -> Citrate + CoA + H+ in the cytosol. Citrate synthase (EC 2.3.3.16, 2.3.3.1, 2.3.3.3), encoded by gltA [Y7U_RS03735]. Rhea 16847, 16846; KEGG R00351; MetaNetX MNXR96920.
- Citrate <-> Cis-Aconitate + H2O in the cytosol. Aconitase (half-reaction A, Citrate hydro-lyase) (EC 4.2.1.3), encoded by Y7U_RS00600 or Y7U_RS06690. Rhea 10230, 10229; KEGG R01325; MetaNetX MNXR95386.
- Cis-Aconitate + H2O <-> Isocitrate in the cytosol. Aconitase (half-reaction B, Isocitrate hydro-lyase) (EC 4.2.1.3), encoded by Y7U_RS00600 or Y7U_RS06690. Rhea 22145, 22144; KEGG R01900; MetaNetX MNXR95387.
- Isocitrate + NADP+ <-> 2-Oxoglutarate + CO2 + NADPH in the cytosol. Isocitrate dehydrogenase (NADP) (EC 1.1.1.42), encoded by Y7U_RS05925. Rhea 19629, 19630; KEGG R00267; MetaNetX MNXR100781.
- 2-Oxoglutarate + CoA + NAD+ -> CO2 + NADH + Succinyl-CoA in the cytosol. 2-Oxogluterate dehydrogenase (EC 1.2.1.52, 2.3.1.61, 1.8.1.4, 1.2.4.2), encoded by Y7U_RS00590 and Y7U_RS03770 and Y7U_RS03775. Rhea 27789, 27788; KEGG R08549; MetaNetX MNXR95655.
- ATP + CoA + Succinate <-> ADP + Phosphate + Succinyl-CoA in the cytosol. Succinyl-CoA synthetase (ADP-forming) (EC 6.2.1.5), encoded by sucC [Y7U_RS03780] and Y7U_RS03785. Rhea 17664, 17663; KEGG R00405; MetaNetX MNXR104635.
- Citrate -> Acetate + Oxaloacetate in the cytosol. Citrate lyase (EC 4.1.3.6), encoded by (Y7U_RS03200 and Y7U_RS03205 and Y7U_RS03210) and citX [Y7U_RS03195]. Rhea 10763, 10762; KEGG R00362; MetaNetX MNXR96731.
- L-Malate + NAD+ <-> H+ + NADH + Oxaloacetate in the cytosol. Malate dehydrogenase (EC 1.1.1.37, 1.1.1.299), encoded by Y7U_RS16760. Rhea 21432, 21433; KEGG R00342; MetaNetX MNXR101439.
- L-Malate + Ubiquinone-8 -> Oxaloacetate + Ubiquinol-8 in the cytosol. Malate dehydrogenase (ubiquinone 8 as acceptor), encoded by Y7U_RS11550. Rhea 29084, 29086; MetaNetX MNXR101440.
- L-Malate + Menaquinone 8 -> Menaquinol 8 + Oxaloacetate in the cytosol. Malate dehydrogenase (menaquinone 8 as acceptor), encoded by Y7U_RS11550. Rhea 29090, 29089; MetaNetX MNXR101441.
- Fumarate + Menaquinol 8 -> Menaquinone 8 + Succinate in the cytosol. Fumarate reductase, encoded by Y7U_RS21605 and Y7U_RS21610 and Y7U_RS21615 and Y7U_RS21620. Rhea 29216, 29215; MetaNetX MNXR99637.
- 2-Demethylmenaquinol 8 + Fumarate -> 2-Demethylmenaquinone 8 + Succinate in the cytosol. Fumarate reductase (EC 1.3.99.1), encoded by Y7U_RS21605 and Y7U_RS21610 and Y7U_RS21615 and Y7U_RS21620. MetaNetX MNXR99639.